OptFlux repository model iAbaylyiV4: 2,4-dinitrotoluene degradation
Organism: Acinetobacter baylyi ADP1
1 reaction and 1 gene.
The model file names no subsystems; reactions are grouped by the subsystem or pathway that their identifiers have in BiGG, VMH, KEGG or MetaCyc, so a group may be only a fragment of its pathway.

reaction | equation | compartment | EC | gene rule | PMID
1.2.1.27-RXN: methylmalonate-semialdehyde dehydrogenase (acylating) | methylmalonate-semialdehyde + nad + coenzyme a → nadh + co2 + propionyl-coa | cytosol | - | ACIAD_RS07360 [ACIAD1604] | -